# transcription factor PU.1
KEGG ortholog K09438
Symbol: SPI1

## Pathways
  Osteoclast differentiation (map04380)
  Human T-cell leukemia virus 1 infection (map05166)
  Pathways in cancer (map05200)
  Transcriptional misregulation in cancer (map05202)
  Acute myeloid leukemia (map05221)

## Diseases
  Agammaglobulinemias (H00085)

## Functional classification
  KEGG Orthology (KO) > Brite Hierarchies > Protein families: genetic information processing > Transcription factors
  Transcription factors > Eukaryotic type > Helix-turn-helix > Tryptophan clusters Ets-type

## Genes in model organisms
  Homo sapiens (human): SPI1
  Mus musculus (house mouse): Spi1
  Rattus norvegicus (rat): Spi1
  Danio rerio (zebrafish): spi1b, spi1a

## References
  Burda P et al. The role of PU.1 and GATA-1 transcription factors during normal and leukemogenic hematopoiesis. Leukemia 24:1249-57 (2010) doi:10.1038/leu.2010.104
  Ray D et al. The human homologue of the putative proto-oncogene Spi-1: characterization and expression in tumors. Oncogene 5:663-8 (1990) PMID:1693183
